C1y-C1y:O1a+*-*+O2x:C1x+C1z-C1x+C1z; O1a-O2x:*-C1y:C1z-C1z
KEGG reaction class RC01473 (atom-type changes at the reaction centre, the different atoms and the matched atoms)

Substrate-product pairs
5,6alpha-Epoxy-5alpha-cholestane / 5alpha-Cholestan-5alpha,6beta-diol
3beta,5alpha,6beta-Cholestanetriol / Cholesterol-5alpha,6alpha-epoxide
Limonene-1,2-epoxide / Limonene-1,2-diol

Reactions
5,6alpha-Epoxy-5alpha-cholestane + H2O <=> 5alpha-Cholestan-5alpha,6beta-diol (R04794)
Limonene-1,2-epoxide + H2O <=> Limonene-1,2-diol (R05784)
Cholesterol-5alpha,6alpha-epoxide + H2O <=> 3beta,5alpha,6beta-Cholestanetriol (R07597)

Pathways
Limonene degradation (rn00903)
Microbial metabolism in diverse environments (rn01120)

Orthologs
limonene-1,2-epoxide hydrolase [EC:3.3.2.8] (K10533)
